Data on one enzyme class from the literature (BRENDA) (part 8 of 8)

De Gasparo, R.; Brodbeck-Persch, E.; Bryson, S.; Hentzen, N.B.; Kaiser, M.; Pai, E.F.; Krauth-Siegel, R.L.; Diederich, F. Biological evaluation and X-ray co-crystal structures of cyclohexylpyrrolidine ligands for trypanothione reductase, an enzyme from the redox metabolism of Trypanosoma (2018), ChemMedChem, 13, 957-967 .
Organisms: Trypanosoma brucei brucei, Trypanosoma brucei brucei 927/4 GUTat10.1, Trypanosoma cruzi
Natural substrates and products: trypanothione disulfide + NADPH + H+ -> trypanothione + NADP+ [Trypanosoma cruzi, Trypanosoma brucei brucei, Trypanosoma brucei brucei 927/4 GUTat10.1]
Inhibitors (-): 1-ethyl-5-[5-[1-(pyrrolidin-1-yl)cyclohexyl]-1,3-thiazol-2-yl]-1H-indole (0.012 mM inhibitor in presence of 0.04 mM trypanothione reductase, 14% inhibition) [Trypanosoma brucei brucei]; 1-ethyl-5-[5-[1-(pyrrolidin-1-yl)cyclohexyl]-1,3-thiazol-2-yl]-1H-indole (0.012 mM inhibitor in presence of 0.04 mM trypanothione reductase, 27% inhibition) [Trypanosoma cruzi]; 1-[1-(4,5-diphenylthiophen-2-yl)cyclohexyl]pyrrolidine (0.012 mM inhibitor in presence of 0.04 mM trypanothione reductase, 11% inhibition) [Trypanosoma brucei brucei]; 1-[1-(4,5-diphenylthiophen-2-yl)cyclohexyl]pyrrolidine (0.012 mM inhibitor in presence of 0.04 mM trypanothione reductase, 15% inhibition) [Trypanosoma cruzi]; 1-[1-[4,5-bis(2H-1,3-benzodioxol-5-yl)thiophen-2-yl]cyclohexyl]pyrrolidine (0.012 mM inhibitor in presence of 0.04 mM trypanothione reductase, 11% inhibition) [Trypanosoma brucei brucei]; 1-[1-[4,5-bis(2H-1,3-benzodioxol-5-yl)thiophen-2-yl]cyclohexyl]pyrrolidine (0.012 mM inhibitor in presence of 0.04 mM trypanothione reductase, 23% inhibition) [Trypanosoma cruzi]; 1-[2-(4-methylpiperazin-1-yl)ethyl]-5-[5-[1-(pyrrolidin-1-yl)cyclohexyl]-1,3-thiazol-2-yl]-1H-indole (0.012 mM inhibitor in presence of 0.04 mM trypanothione reductase,60 % inhibition) [Trypanosoma brucei brucei]; 1-[2-(4-methylpiperazin-1-yl)ethyl]-5-[5-[1-(pyrrolidin-1-yl)cyclohexyl]-1,3-thiazol-2-yl]-1H-indole (0.012 mM inhibitor in presence of 0.04 mM trypanothione reductase, 78% inhibition) [Trypanosoma cruzi]; 1-[2-(morpholin-4-yl)ethyl]-5-[5-[1-(pyrrolidin-1-yl)cyclohexyl]-1,3-thiazol-2-yl]-1H-indole (0.012 mM inhibitor in presence of 0.04 mM trypanothione reductase, 34% inhibition) [Trypanosoma brucei brucei]; 1-[2-(morpholin-4-yl)ethyl]-5-[5-[1-(pyrrolidin-1-yl)cyclohexyl]-1,3-thiazol-2-yl]-1H-indole (0.012 mM inhibitor in presence of 0.04 mM trypanothione reductase, 38% inhibition) [Trypanosoma cruzi]; 1-[2-(piperazin-1-yl)ethyl]-5-[5-[1-(pyrrolidin-1-yl)cyclohexyl]-1,3-thiazol-2-yl]-1H-indole (0.012 mM inhibitor in presence of 0.04 mM trypanothione reductase, 80% inhibition) [Trypanosoma brucei brucei]; 1-[2-(piperazin-1-yl)ethyl]-5-[5-[1-(pyrrolidin-1-yl)cyclohexyl]-1,3-thiazol-2-yl]-1H-indole (0.012 mM inhibitor in presence of 0.04 mM trypanothione reductase, 88% inhibition) [Trypanosoma cruzi]; 1-[2-(piperidin-4-yl)ethyl]-5-[5-[1-(pyrrolidin-1-yl)cyclohexyl]-1,3-thiazol-2-yl]-1H-indole (0.012 mM inhibitor in presence of 0.04 mM trypanothione reductase, 68% inhibition) [Trypanosoma brucei brucei]; 1-[2-(piperidin-4-yl)ethyl]-5-[5-[1-(pyrrolidin-1-yl)cyclohexyl]-1,3-thiazol-2-yl]-1H-indole (0.012 mM inhibitor in presence of 0.04 mM trypanothione reductase, 84% inhibition) [Trypanosoma cruzi]; 3,3'-[5-[1-(pyrrolidin-1-yl)cyclohexyl]thiophene-2,3-diyl]dipyridine (0.012 mM inhibitor in presence of 0.04 mM trypanothione reductase, 10% inhibition) [Trypanosoma brucei brucei, Trypanosoma cruzi]; 5-[2-(1-benzothiophen-5-yl)-5-[1-(pyrrolidin-1-yl)cyclohexyl]thiophen-3-yl]-1H-indole (0.012 mM inhibitor in presence of 0.04 mM trypanothione reductase, 14% inhibition) [Trypanosoma brucei brucei]; 5-[2-(1-benzothiophen-5-yl)-5-[1-(pyrrolidin-1-yl)cyclohexyl]thiophen-3-yl]-1H-indole (0.012 mM inhibitor in presence of 0.04 mM trypanothione reductase, 41% inhibition) [Trypanosoma cruzi]; 5-[2-phenyl-5-[1-(pyrrolidin-1-yl)cyclohexyl]thiophen-3-yl]-1H-indole (0.012 mM inhibitor in presence of 0.04 mM trypanothione reductase, 29% inhibition) [Trypanosoma brucei brucei]; 5-[2-phenyl-5-[1-(pyrrolidin-1-yl)cyclohexyl]thiophen-3-yl]-1H-indole (0.012 mM inhibitor in presence of 0.04 mM trypanothione reductase, 38% inhibition) [Trypanosoma cruzi]; 5-[3-(1-benzothiophen-5-yl)-5-[1-(pyrrolidin-1-yl)cyclohexyl]thiophen-2-yl]-1H-indole (0.012 mM inhibitor in presence of 0.04 mM trypanothione reductase, 23% inhibition) [Trypanosoma brucei brucei]; 5-[3-(1-benzothiophen-5-yl)-5-[1-(pyrrolidin-1-yl)cyclohexyl]thiophen-2-yl]-1H-indole (0.012 mM inhibitor in presence of 0.04 mM trypanothione reductase, 43% inhibition) [Trypanosoma cruzi]
Inhibitors (-): 5-[3-phenyl-5-[1-(pyrrolidin-1-yl)cyclohexyl]thiophen-2-yl]-1H-indole (0.012 mM inhibitor in presence of 0.04 mM trypanothione reductase, 14% inhibition) [Trypanosoma brucei brucei]; 5-[3-phenyl-5-[1-(pyrrolidin-1-yl)cyclohexyl]thiophen-2-yl]-1H-indole (0.012 mM inhibitor in presence of 0.04 mM trypanothione reductase, 41% inhibition) [Trypanosoma cruzi]; 5-[5-[1-(pyrrolidin-1-yl)cyclohexyl]thiophen-2-yl]-1H-indole (0.012 mM inhibitor in presence of 0.04 mM trypanothione reductase, 19% inhibition) [Trypanosoma brucei brucei]; 5-[5-[1-(pyrrolidin-1-yl)cyclohexyl]thiophen-2-yl]-1H-indole (0.012 mM inhibitor in presence of 0.04 mM trypanothione reductase, 51% inhibition) [Trypanosoma cruzi]
IC50: 0.0021 mM for 1-[2-(piperazin-1-yl)ethyl]-5-[5-[1-(pyrrolidin-1-yl)cyclohexyl]-1,3-thiazol-2-yl]-1H-indole (pH and temperature not specified in the publication) [Trypanosoma cruzi]; 0.0029 mM for 1-[2-(piperidin-4-yl)ethyl]-5-[5-[1-(pyrrolidin-1-yl)cyclohexyl]-1,3-thiazol-2-yl]-1H-indole (pH and temperature not specified in the publication) [Trypanosoma cruzi]; 0.0032 mM for 1-[2-(4-methylpiperazin-1-yl)ethyl]-5-[5-[1-(pyrrolidin-1-yl)cyclohexyl]-1,3-thiazol-2-yl]-1H-indole (pH and temperature not specified in the publication) [Trypanosoma cruzi]; 0.0038 mM for 1-[2-(piperazin-1-yl)ethyl]-5-[5-[1-(pyrrolidin-1-yl)cyclohexyl]-1,3-thiazol-2-yl]-1H-indole (pH and temperature not specified in the publication) [Trypanosoma brucei brucei]; 0.004 mM for 5-[5-[1-(pyrrolidin-1-yl)cyclohexyl]thiophen-2-yl]-1H-indole (pH and temperature not specified in the publication) [Trypanosoma cruzi]; 0.0043 mM for 5-[2-phenyl-5-[1-(pyrrolidin-1-yl)cyclohexyl]thiophen-3-yl]-1H-indole (pH and temperature not specified in the publication) [Trypanosoma cruzi]; 0.0048 mM for 5-[3-(1-benzothiophen-5-yl)-5-[1-(pyrrolidin-1-yl)cyclohexyl]thiophen-2-yl]-1H-indole (pH and temperature not specified in the publication) [Trypanosoma cruzi]; 0.0056 mM for 5-[3-phenyl-5-[1-(pyrrolidin-1-yl)cyclohexyl]thiophen-2-yl]-1H-indole (pH and temperature not specified in the publication) [Trypanosoma cruzi]; 0.0063 mM for 5-[2-(1-benzothiophen-5-yl)-5-[1-(pyrrolidin-1-yl)cyclohexyl]thiophen-3-yl]-1H-indole (pH and temperature not specified in the publication) [Trypanosoma cruzi]; 0.0065 mM for 1-[2-(4-methylpiperazin-1-yl)ethyl]-5-[5-[1-(pyrrolidin-1-yl)cyclohexyl]-1,3-thiazol-2-yl]-1H-indole (pH and temperature not specified in the publication) [Trypanosoma brucei brucei]; 0.01 mM for 5-[2-phenyl-5-[1-(pyrrolidin-1-yl)cyclohexyl]thiophen-3-yl]-1H-indole (pH and temperature not specified in the publication) [Trypanosoma brucei brucei]; 0.012 mM for 5-[5-[1-(pyrrolidin-1-yl)cyclohexyl]thiophen-2-yl]-1H-indole (pH and temperature not specified in the publication) [Trypanosoma brucei brucei]; 0.02 mM for 5-[3-(1-benzothiophen-5-yl)-5-[1-(pyrrolidin-1-yl)cyclohexyl]thiophen-2-yl]-1H-indole (pH and temperature not specified in the publication) [Trypanosoma brucei brucei]; 0.025 mM for 5-[3-phenyl-5-[1-(pyrrolidin-1-yl)cyclohexyl]thiophen-2-yl]-1H-indole (pH and temperature not specified in the publication) [Trypanosoma brucei brucei]; 0.035 mM for 5-[2-(1-benzothiophen-5-yl)-5-[1-(pyrrolidin-1-yl)cyclohexyl]thiophen-3-yl]-1H-indole (pH and temperature not specified in the publication) [Trypanosoma brucei brucei]
Function: drug target (the enzyme is a promising targets for the development of drugs selective against parasites of the family of trypanosomatids) [Trypanosoma cruzi, Trypanosoma brucei brucei]; physiological function (trypanosomatids possess a unique redox metabolism based on the dithiol trypanothione and the enzyme trypanothione reductase (TR) that differs distinctively from the glutathione and glutathione reductase-based metabolism in mammals) [Trypanosoma cruzi, Trypanosoma brucei brucei]
Subunits: homodimer [Trypanosoma cruzi, Trypanosoma brucei brucei]
Crystal structure: hanging drop vapor diffusion method [Trypanosoma brucei brucei]

Ghosh, A.K.; Saini, S.; Das, S.; Mandal, A.; Sardar, A.H.; Ansari, M.Y.; Abhishek, K.; Kumar, A.; Singh, R.; Verma, S.; Equbal, A.; Ali, V.; Das, P. Glucose-6-phosphate dehydrogenase and trypanothione reductase interaction protects Leishmania donovani from metalloid mediated oxidative stress (2017), Free Radic. Biol. Med., 106, 10-23 .
Organisms: Leishmania donovani
Function: physiological function (glucose-6-phosphate dehydrogenase and trypanothione reductase interaction protects Leishmania donovani from metalloid mediated oxidative stress)
Localisation: cytosol

da Silva, A.D.; Dos Santos, J.A.; Machado, P.A.; Alves, L.A.; Laque, L.C.; de Souza, V.C.; Coimbra, E.S.; Capriles, P.V.S.Z. Insights about resveratrol analogs against trypanothione reductase of Leishmania braziliensis Molecular modeling, computational docking and in vitro antileishmanial studies (2019), J. Biomol. Struct. Dyn., 37, 2960-2969 .
Organisms: Leishmania braziliensis
Natural substrates and products: trypanothione disulfide + NADPH + H+ -> trypanothione + NADP+
Inhibitors (-): insights about resveratrol analogs against trypanothione reductase. Molecular modeling, computational docking and in vitro antileishmanial studies
Function: drug target (a promising target for the development of new chemotherapeutics to treat leishmaniasis and Chagas disease. The enzyme is a specific protein in Trypanosomatidae family and is used by the parasite as a strategy for drug resistance. The enzyme is absent in human); physiological function (the enzyme is an essential component of the antioxidant defenses in trypanosomatid parasites)
Subunits: homodimer

Vazquez, K.; Paulino, M.; Salas, C.O.; Zarate-Ramos, J.J.; Vera, B.; Rivera, G. Trypanothione reductase a target for the development of anti-Trypanosoma cruzi drugs (2017), Mini Rev. Med. Chem., 17, 939-946 .
Organisms: Trypanosoma cruzi
Inhibitors (-): benzimidazole; chlorpromazine; cis-3-oxo-8,9b-bis-(trans-N1-(acrylamidospermidyl))-1,2,3,4,4a,9b-hexahydrodibenzofuran; clomipramine; indrataline; lunarine; N1,N4-bis(3-aminopropyl)-N1-(10,11-dihydro-5H-dibenzo[a,d][7]annulen-10-yl)-N4-(10,11-dihydro-5H-dibenzo[a,d][7]annulen-5-yl)butane-1,4-diamine; N1-(3-aminopropyl)-N1-(10,11-dihydro-5H-dibenzo[a,d][7]annulen-10-yl)butane-1,4-diamine; N1-(3-aminopropyl)-N1-(10,11-dihydro-5H-dibenzo[a,d][7]annulen-10-yl)propane-1,3-diamine; prochlorperazine; Quinazoline; thioridazine (potent irreversible inhibitor. 100% inhibition at 0.010 mM); triflupromizine
Ki: 0.0065 mM for clomipramine (pH and temperature not specified in the publication)
IC50: 0.0038 mM for clomipramine (pH and temperature not specified in the publication); 0.0063 mM for chlorpromazine (pH and temperature not specified in the publication); 0.0074 mM for prochlorperazine (pH and temperature not specified in the publication); 0.0075 mM for triflupromizine (pH and temperature not specified in the publication)

Rodriguez-Becerra, J.; Caceres-Jensen, L.; Hernandez-Ramos, J.; Barrientos, L. Identification of potential trypanothione reductase inhibitors among commercially available beta-carboline derivatives using chemical space, lead-like and drug-like filters, pharmacophore models and molecular docking (2017), Mol. Divers., 21, 697-711 .
Organisms: Trypanosoma cruzi
Function: drug target (trypanothione (N1,N8-bis(glutathyonil)spermidine) and trypanothione reductase, which are rather unique to trypanosomes and completely absent in mammalian cells)

Lenz, M.; Krauth-Siegel, R.L.; Schmidt, T.J. Natural sesquiterpene lactones of the 4,15-iso-atriplicolide type are inhibitors of trypanothione reductase (2019), Molecules, 24, 3737 .
Organisms: Trypanosoma brucei rhodesiense, Trypanosoma cruzi
Natural substrates and products: trypanothione disulfide + NADPH + H+ -> trypanothione + NADP+ [Trypanosoma brucei rhodesiense, Trypanosoma cruzi]
Inhibitors (-): 4,15-iso-atriplicolide isobutyrate (0.1 mM, 15 min, 62% inhibition. The enzyme is inhibited by 4,15-iso-atriplicolide esters in its reduced dithiol state) [Trypanosoma brucei rhodesiense]; 4,15-iso-atriplicolide isobutyrate (0.1 mM, 15 min, 80% inhibition) [Trypanosoma cruzi]; 4,15-iso-atriplicolide methacrylate (0.1 mM, 15 min, 68% inhibition. The enzyme is inhibited by 4,15-iso-atriplicolide esters in its reduced dithiol state) [Trypanosoma brucei rhodesiense]; 4,15-iso-atriplicolide methacrylate (0.1 mM, 15 min, 41% inhibition) [Trypanosoma cruzi]; 4,15-iso-atriplicolide tiglate (0.1 mM, 15 min, 87% inhibition. The enzyme is inhibited by 4,15-iso-atriplicolide esters in its reduced dithiol state) [Trypanosoma brucei rhodesiense]; 4,15-iso-atriplicolide tiglate (0.1 mM, 15 min, 89% inhibition) [Trypanosoma cruzi]
Ki: 0.128 mM for 4,15-iso-atriplicolide tiglate (pH 7.5, 25°C) [Trypanosoma brucei rhodesiense]

Maamri, S.; Benarous, K.; Yousfi, M. Identification of 3-methoxycarpachromene and masticadienonic acid as new target inhibitors against trypanothione reductase from Leishmania infantum using molecular docking and ADMET prediction (2021), Molecules, 26, 3335 .
Organisms: Leishmania infantum
Natural substrates and products: trypanothione disulfide + NADPH + H+ -> trypanothione + NADP+
Inhibitors (-): 3-methoxycarpachromene (the potent biomolecule could be an effective strategy to solve antimony-resistant strains and represent a drug candidate as an anti-Trypanosomatidae species drug); masticadienonic acid (the potent biomolecule could be an effective strategy to solve antimony-resistant strains and represent a drug candidate as an anti-Trypanosomatidae species drug)
Function: drug target (the potent biomolecules 3-methoxycarpachromene and masticadienonic acid could be an effective strategy to solve antimony-resistant strains and represent drug candidates as anti-Trypanosomatidae species drugs)

Coro-Bermello, J.; Lopez-Rodriguez, E.; Alfonso-Ramos, J.; Alonso, D.; Ojeda-Carralero, G.; Prado, G.; Moreno-Castillo, E. Identification of novel thiadiazin derivatives as potentially selective inhibitors towards trypanothione reductase from Trypanosoma cruzi by molecular docking using the numerical index poses ratio Pr and the binding mode analysis (2021), SN Appl. Sci., 3, 376 .
Organisms: Trypanosoma cruzi
Inhibitors (-): a virtual screening of a library of thiadiazine derivatives against trypanothione reductase using molecular docking is performed. Thiadiazine-based compounds are identified as plausible candidates to selectively inhibit the parasitic enzyme
Function: physiological function the enzyme plays a central role in the metabolic pathway of the parasite

Enzyme: EC 1.8.1.12: trypanothione-disulfide reductase.
De Gasparo 2018, Protein: Tb10.406.0520 (Q389T8) [Trypanosoma brucei brucei, Trypanosoma brucei brucei 927/4 GUTat10.1]
De Gasparo 2018, Names used: trypanothione reductase [Trypanosoma cruzi, Trypanosoma brucei brucei]
Ghosh 2017, Protein: TPR (P39050)
Ghosh 2017, Names used: LdTryR
da Silva 2019, Names used: LbTryR; trypanothione reductase
Vazquez 2017, Protein: TPR (P28593)
Vazquez 2017, Names used: trypanothione reductase
Rodriguez-Becerra 2017, Protein: TPR (P28593)
Rodriguez-Becerra 2017, Names used: trypanothione reductase
Lenz 2019, Protein: TPR (P28593) [Trypanosoma cruzi]
Lenz 2019, Names used: TbTR [Trypanosoma brucei rhodesiense]; TcTR [Trypanosoma cruzi]; TR [Trypanosoma brucei rhodesiense, Trypanosoma cruzi]; trypanothione reductase [Trypanosoma brucei rhodesiense, Trypanosoma cruzi]
Maamri 2021, Protein: TRYR (A4HSF7)
Maamri 2021, Names used: trypanothione reductase
Coro-Bermello 2021, Protein: TPR (P28593)
Coro-Bermello 2021, Names used: trypanothione reductase